Organism: Homo sapiens

Complexes listed under this subunit:
- [this subunit] x2 [PDB; PDB:7jlg, PDB:7jl8, PDB:7jk1, PDB:5l2x, PDB:7jkl, PDB:7jkp]

Subunit: PRIMPOL